RHEA:88439: pentanoyl-CoA + L-tryptophan = N-(pentanoyl)-L-tryptophan + CoA + H(+)

Left side:
- pentanoyl-CoA [pentanoyl-CoA(4−)]: CHEBI:57389; formula C26H40N7O17P3S, charge -4; SMILES CCCCC(=O)SCCNC(=O)CCNC(=O)[C@H](O)C(C)(C)COP(=O)([O-])OP(=O)([O-])OC[C@H]1O[C@@H](n2cnc3c(N)ncnc32)[C@H](O)[C@@H]1OP(=O)([O-])[O-]
- L-tryptophan [L-tryptophan zwitterion]: CHEBI:57912; formula C11H12N2O2, charge 0; SMILES [NH3+][C@@H](Cc1c[nH]c2ccccc12)C(=O)[O-]
Right side:
- N-(pentanoyl)-L-tryptophan [N-(pentanoyl)-L-tryptophan(1-)]: CHEBI:747649; formula C16H19N2O3, charge -1
- CoA [coenzyme A(4−)]: CHEBI:57287; formula C21H32N7O16P3S, charge -4; SMILES CC(C)(COP(=O)([O-])OP(=O)([O-])OC[C@H]1O[C@@H](n2cnc3c(N)ncnc32)[C@H](O)[C@@H]1OP(=O)([O-])[O-])[C@@H](O)C(=O)NCCC(=O)NCCS
- H(+) [hydron]: CHEBI:15378; formula H, charge 1; SMILES [H+]
Status: approved, chemically balanced.
Specific form of: a fatty acyl-CoA + L-tryptophan = an N-(fatty acyl)-L-tryptophan + CoA + H(+) (RHEA:88243)

Literature: PMID:41429352
